inducible T-cell co-stimulator ligand
KEGG ortholog K06710
Symbol: ICOSLG, ICOSL, CD275

Pathways
  Cell adhesion molecules (map04514)
  Intestinal immune network for IgA production (map04672)

Diseases
  Combined immunodeficiency (H00093)

Functional classification
  KEGG Orthology (KO) > Brite Hierarchies > Protein families: signaling and cellular processes > CD molecules
  CD molecules > Proteins

Genes in model organisms
  Homo sapiens (human): 102723996, ICOSLG
  Mus musculus (house mouse): Icosl
  Rattus norvegicus (rat): Icoslg

References
  Ling V et al. Cutting edge: identification of GL50, a novel B7-like protein that functionally binds to ICOS receptor. J Immunol 164:1653-7 (2000) doi:10.4049/jimmunol.164.4.1653
  Simpson TR et al. Regulation of CD4 T cell activation and effector function by inducible costimulator (ICOS). Curr Opin Immunol 22:326-32 (2010) doi:10.1016/j.coi.2010.01.001
